VX-agent
Sus scrofa, Comparative Toxicogenomics Database, MeSH C009680

VX-agent results in decreased activity of protein:
- ACHE (PMID 20888357)
- BCHE (PMID 38768837)

Interactions in context:
- N,N'-monomethylenebis(pyridiniumaldoxime) inhibits the reaction [VX-agent results in decreased activity of ACHE protein] (PMID 20888357)

Effects on cell and tissue processes:
- Fuller's Earth inhibits the reaction [VX-agent results in decreased cholinesterase activity], in Blood (PMID 33508307)
- VX-agent results in decreased cholinesterase activity, in Blood (PMID 33508307, 38768837)
- VX-agent results in decreased cholinesterase activity, in Lung (PMID 38768837)
- VX-agent results in decreased cholinesterase activity, in Diaphragm (PMID 38768837)
- VX-agent results in decreased cholinesterase activity, in Heart (PMID 38768837)
- VX-agent results in decreased cholinesterase activity, in Liver (PMID 38768837)
- VX-agent results in decreased cholinesterase activity, in Cerebral Cortex, Parenchymal Tissue (PMID 38768837)
- VX-agent results in decreased cholinesterase activity, in Cerebrospinal Fluid (PMID 38768837)
- [VX-agent results in decreased cholinesterase activity] which results in decreased activity of ACHE protein, in Blood (PMID 38768837)
- [VX-agent results in decreased cholinesterase activity] which results in decreased activity of ACHE protein, in Cerebral Cortex, Parenchymal Tissue (PMID 38768837)
- [VX-agent results in decreased cholinesterase activity] which results in decreased activity of ACHE protein, in Cerebrospinal Fluid (PMID 38768837)
- [VX-agent results in decreased cholinesterase activity] which results in decreased activity of BCHE protein, in Blood (PMID 38768837)
- [VX-agent results in decreased cholinesterase activity] which results in decreased activity of BCHE protein, in Cerebral Cortex, Parenchymal Tissue (PMID 38768837)
- [VX-agent results in decreased cholinesterase activity] which results in decreased activity of BCHE protein, in Cerebrospinal Fluid (PMID 38768837)
- [Water results in increased epithelial fluid transport] which results in increased transport of VX-agent, in Skin (PMID 30099087)
- VX-agent results in increased mastication, in Mouth (PMID 38768837)
- VX-agent results in increased muscle contraction, in Muscles (PMID 38768837)
- VX-agent affects regulation of heart rate, in Heart (PMID 38768837)
